MTHFD1 (methylenetetrahydrofolate dehydrogenase (NADP+ dependent) 1, methenyltetrahydrofolate cyclohydrolase, formyltetrahydrofolate synthetase)
Signalling relations curated in SPIKE. Organism: Homo sapiens.

- Upstream: E2F4 inhibits (-) MTHFD1 by transcription regulation. Generated from Curie catalysis cre1139 and reaction (re1139) [Calzone 2008, PMID 18319725]
- Interacts with: TRAF6 (Y2H) [PMID 17145710, 17353931]; TNIK (Y2H) [PMID 17145710]; HLA-B (Y2H) [PMID 17145710]; TNFRSF10D (Y2H) [PMID 17145710, 17353931]; CDK2 (Y2H) [PMID 17145710]; CSH1 (Y2H) [PMID 17145710]; ARF6 (Y2H) [PMID 17145710]; MCC (Y2H) [PMID 17145710, 17353931]; HSP90AB1 (Y2H) [PMID 16263121, 17145710]; CCNA1 (Y2H) [PMID 17145710]; WRAP73 (Y2H) [PMID 17145710, 17353931]